Text mining of the figure suggests these Homo sapiens genes: IL16, TIRAP, MYD88, NLRP3, IRAK4, TLR4

Caption: A schematic depicting the role of TLR4-NFkB-Caspase-11 signaling pathway in METH-induced astrocyte-related neuroinflammation. Briefly, TLR4 expression is increased following METH treatment. Increased TLR4 upregulates the expression of Myd88 and TRIF. The Myd88-dependent and Myd88-independent pathways upregulate the expression of transcription factor NF-κB. Then NF-κB elevates Caspase-11 expression, which mediates the inflammasome NLRP3 pathway by upregulating the expression of Caspase-1 and ASC. The increased NLRP3 inflammasomes induce the expression of pro-inflammatory cytokines IL-1β and IL-18.
Paper: Toll-Like Receptor 4 Mediates Methamphetamine-Induced Neuroinflammation through Caspase-11 Signaling Pathway in Astrocytes. Si-Hao Du, et al. Front Mol Neurosci. 2017;10:409. PMC5733023, F9
Pathway figure: A schematic depicting the role of TLR4-NFkB-Caspase-11 signaling pathway in METH-induced astrocyte-related neuroinflammation
